N-Methyl-2-oxoglutaramate (cpd02277) in ModelSEED biochemistry

formula C6H8NO4, charge -1, mass 158.0; SMILES CNC(=O)CCC(=O)C(=O)[O-]; InChIKey MOIJYNHJLPUMNX-UHFFFAOYSA-M

Synonyms: 5-(methylamino)-2,5-dioxopentanoate

KEGG C03623; MetaCyc CPD-579; ChEBI 17738

Formed in:
- 2-hydroxy-N-methyl-5-oxoproline => N-Methyl-2-oxoglutaramate (rxn23237)
Consumed in:
- H2O + N-Methyl-2-oxoglutaramate <=> 2-Oxoglutarate + Methanamine (rxn01161, EC 3.5.1.36)